EC 2.3.1.164: isopenicillin-N N-acyltransferase

Reaction catalysed:
- isopenicillin N + phenylacetyl-CoA + H2O = penicillin G + L-2-aminoadipate + CoA + H(+)
Other names: acyl-coenzyme A:6-aminopenicillanic-acid-acyltransferase; acyl-coenzyme A:isopenicillin N acyltransferase; isopenicillin N:acyl-CoA acyltransferase
Comments:
- Proceeds by a two stage mechanism via 6-aminopenicillanic acid.
- Different from EC 3.5.1.11.
Class: Transferases (EC 2.-.-.-) > Acyltransferases (EC 2.3.-.-) > Transferring groups other than amino-acyl groups (EC 2.3.1.-)
Rhea reactions: isopenicillin N + phenylacetyl-CoA + H2O = penicillin G + L-2-aminoadipate + CoA + H(+) (RHEA:20720)
Pathways recorded on its proteins:
- Antibiotic biosynthesis; penicillin G biosynthesis; penicillin G from L-alpha-aminoadipate and L-cysteine and L-valine (3)

Swiss-Prot proteins (3 in 3 organisms):
- Aspergillus nidulans (strain FGSC A4 / ATCC 38163 / CBS 112.46 / NRRL 194 / M139) (Emericella nidulans): penDE (P21133)
- Penicillium chrysogenum (Penicillium notatum): aatA (P15802)
- Penicillium rubens (strain ATCC 28089 / DSM 1075 / NRRL 1951 / Wisconsin 54-1255) (Penicillium chrysogenum): aatA (B6HLT9)
